Organism: Mus musculus

Ligands in cell-cell communication lists:
- Klrk1 (NKG2-D type II integral membrane protein): listed by Baccin 2020; membrane ligand; curators' verdict: not expressed

Receptor: Ulbp1